Candidate Homo sapiens genes, from OCR of the figure and alias matching: PC, FES, PLD2, JAK3

Caption: Model for the new PLD2-Fes-Jak3 pathway. In MCF10A cells (left), both the protein expression levels and the enzymatic activity of the three signaling molecules (PLD2, JAK and Fes) are maintained at a low level. A complex inter-regulation equilibrium composed of activations and inhibitions keep PLD and the synthesis of PA in balance and at a basal level. In MDA-MB-231 cells (right), the situation is very different; both the protein expression levels and the activity of PLD2, JAK and Fes are upregulated. The kinases activate PLD that then synthesizes higher amounts of PA. Furthermore, this PA feeds back positively on Fes that, upon binding to the phospholipid, is further activated. PC, phosphatidylcholine; HKD, phospholipase D signature motif.
Paper: A New Signaling Pathway (JAK-Fes-phospholipase D) That Is Enhanced in Highly Proliferative Breast Cancer Cells. Qing Ye, et al. J Biol Chem. 2013 Apr 5;288(14):9881-9891. PMC3617288, F8
Pathway figure: Model for the new PLD2-Fes-Jak3 pathway
